GMP biosynthesis in Streptococcus pyogenes serotype M49 (strain NZ131)

Class: Purine metabolism

Sub-pathway: GMP from XMP (L-Gln route)
Step 1 of 1: GMP synthase [glutamine-hydrolyzing], gene guaA (Spy49_0949), UniProt B5XLN9, EC 6.3.5.2
  XMP + L-glutamine + ATP + H2O = GMP + L-glutamate + AMP + diphosphate + 2 H(+) [RHEA:11680]
  Evidence for the pathway: by sequence model
